Organism: Homo sapiens

Regulation collected from pathway and interaction resources:
1. PATJ (InaD-like protein) acts on [this gene product] [DOMINO, HPRD, KEGG, LMPID, PDZBase, SPIKE, Wang; PMID 12021270]
2. Binding partners, no direction known: TJP1 [HPRD, Wang; PMID 9531559]

Intercellular roles and location: adhesion, cell adhesion, intracellular, intracellular intercellular related, plasma membrane, tight junction

Target: TJP3
Identifier: O95049
Protein name: Tight junction protein ZO-3